Pathway figure: Induced Expression of Nucleolin Phosphorylation-Deficient Mutant Confers Dominant-Negative Effect on Cell Proliferation
Paper: Induced Expression of Nucleolin Phosphorylation-Deficient Mutant Confers Dominant-Negative Effect on Cell Proliferation. Shu Xiao, et al. PLoS One. 2014;9(10):e109858. PMC4196967, F7

Caption: NCL-WT and phosphorylation-deficient mutant (6/S*A) activate p53 checkpoint and increase corresponding p21 levels. However, NCL-WT expression allows cells through S-phase progression and resumes cell cycle. On the other hand, NCL-6/S*A acts as a dominant-negative mutant that negates NCL-WT functions possibly through oligomerization causing inhibition of cell proliferation and initiating apoptotic pathway.
